Regulon: Glycine regulon
Organism: Paracoccus denitrificans PD1222
Source: RegPrecise 3
Regulator type: RNA regulatory element
Size: 4 genes in 2 operons
Method: comparative genomics reconstruction; positions are relative to the first gene's start codon
Biological process: Glycine metabolism
Effector: Glycine
Regulator family: RF00504
Regulog: Glycine - Rhodobacterales

Regulated operons:
Operon gcvT-gcvH-gcvP
  Element: AGGTCGGAAATCGGG... at -223 (score 57.6); GCTCTGGAGAGAGGC... at -130 (score 23.2)
  gcvT (Pden_2348): Aminomethyltransferase (glycine cleavage system T protein) (EC 2.1.2.10)
  gcvH (Pden_2347): Glycine cleavage system H protein
  gcvP (Pden_2346): Glycine dehydrogenase [decarboxylating] (glycine cleavage system P protein) (EC 1.4.4.2)
Operon dadA
  Element: ACAGGAGAGTCGGGT... at -211 (score 48.4); GGACCGCCACTCTGG... at -141 (score 64.3)
  dadA (Pden_0183): D-amino acid dehydrogenase small subunit (EC 1.4.99.1)
